Pathway: LPS lipid A biosynthesis
Organism: Campylobacter fetus subsp. fetus (strain 82-40)

Class: Bacterial outer membrane biogenesis

Member: Bifunctional protein GlmU, gene glmU (CFF8240_0753), UniProt A0RNZ5, EC 2.7.7.23, 2.3.1.157
  alpha-D-glucosamine 1-phosphate + acetyl-CoA = N-acetyl-alpha-D-glucosamine 1-phosphate + CoA + H(+) [RHEA:13725]
  N-acetyl-alpha-D-glucosamine 1-phosphate + UTP + H(+) = UDP-N-acetyl-alpha-D-glucosamine + diphosphate [RHEA:13509]
  Cofactors: Mg(2+)
  Location: Cytoplasm
  Evidence for the pathway: by sequence model
